cyanidin diglucoside biosynthesis (acyl-glucose dependent)

Source: MetaCyc pathway diagram

Identifier: PWY-7256

Processes:
1. cyanidin-3-O-β-D-glucoside + 1-O-sinapoyl-β-D-glucose => cyanin + sinapate
   catalysed by: anthocyanidin 3-O-glucoside 5-O-glucosyltransferase (acyl-glucose dependent); anthocyanidin 3-O-glucoside 5-O-glucosyltransferase
2. 1-O-vanilloyl-β-D-glucose + cyanidin-3-O-β-D-glucoside => vanillate + cyanin
   catalysed by: anthocyanidin 3-O-glucoside 5-O-glucosyltransferase; anthocyanidin 3-O-glucoside 5-O-glucosyltransferase (acyl-glucose dependent)
3. 1-O-feruloyl-β-D-glucose + cyanidin-3-O-β-D-glucoside => ferulate + cyanin
   catalysed by: anthocyanidin 3-O-glucoside 5-O-glucosyltransferase (acyl-glucose dependent); anthocyanidin 3-O-glucoside 5-O-glucosyltransferase
4. H2O + cyanin => D-glucopyranose + cyanidin-3-O-β-D-glucoside + H+
   catalysed by: anthocyanidin 3-O-glucoside 5-O-glucosyltransferase (acyl-glucose dependent)
5. 1-O-vanilloyl-β-D-glucose + cyanidin-3-O-β-D-glucoside => cyanidin 3,7-di-O-β-D-glucoside + vanillate
   catalysed by: anthocyanidin 3-O-glucoside 7-O-glucosyltransferase (acyl-glucose dependent)
6. cyanidin-3-O-β-D-glucoside + 1-O-feruloyl-β-D-glucose => cyanidin 3,7-di-O-β-D-glucoside + ferulate
   catalysed by: anthocyanidin 3-O-glucoside 7-O-glucosyltransferase (acyl-glucose dependent)
7. cyanidin 3,7-di-O-β-D-glucoside + H2O => D-glucopyranose + H+ + cyanidin-3-O-β-D-glucoside
   catalysed by: anthocyanidin 3-O-glucoside 7-O-glucosyltransferase (acyl-glucose dependent)
8. 1-O-4-hydroxybenzoyl-β-D-glucose + cyanidin-3-O-β-D-glucoside => 4-hydroxybenzoate + cyanidin 3,7-di-O-β-D-glucoside
   catalysed by: anthocyanidin 3-O-glucoside 7-O-glucosyltransferase (acyl-glucose dependent)
